Reaction: 2-Hydroxy-3-(S-glutathionyl)propylphosphonate = (1R,2S)-epoxypropylphosphonate + glutathione
Not balanced or not checked.

The same reaction in each source database:
- SABIO-RK: Reduced glutathione + Phosphonomycin = 2-Hydroxy-3-(S-glutathionyl)propylphosphonate

Names: glutathione transferase
EC numbers: 2.5.1.18 (glutathione transferase)
Source identifiers: SABIO-RK 10780
MetaNetX MNXR130036
